Caption: L-Glutamate, an excitatory amino acid, is synthesized from L-glutamine by glutaminase, and metabolized to L-glutamine by glutamine synthetase. In addition, L-glutamate is metabolized to γ-aminobutyric acid (GABA), an inhibitory amino acid, by glutamic acid decarboxylase. D-Serine is synthesized from L-serine by serine racemase (SRR), and is metabolized by D-amino acid oxidase (DAAO). L-Serine is converted to glycine by serine hydroxymethyltransferase (SHMT). Phencyclidine (PCP) is an ion-channel blocker of the NMDA receptor. Glycine and D-serine are endogenous co-agonists of the glycine modulatory site on the GluN1 subunit. Glutamate is an endogenous agonist at glutamate sites on the GluN2 subunit. Thus, glutamine-glutamate-GABA cycle plays a key role in the NMDA receptor neurotransmission. (A slight modification with ref. ).
Paper: Supplementation with D-serine prevents the onset of cognitive deficits in adult offspring after maternal immune activation. Yuko Fujita, et al. Sci Rep. 2016;6:37261. PMC5112512, F5
Pathway figure: Supplementation with D-serine prevents the onset of cognitive deficits in adult offspring after maternal immune activation
